Schematic illustration outlining the mechanism by which PIN operates during osteoclastogenesis
Therapeutic potential of a prominent dihydroxyflavanone pinocembrin for osteolytic bone disease: In vitro and in vivo evidence. Guoju Hong, et al. J Orthop Translat. 2024 Mar;45(NA). PMC11056316, F9

A schematic illustration outlining the mechanism by which PIN operates during osteoclastogenesis. PIN disrupts the interaction between RANKL and RANK, resulting in the subsequent suppression of both MAPK and NF-κB signaling pathways. Additionally, it influences calcium oscillation. These combined effects culminate in the reduction of NFATc1 nucleus translocation and the production of ROS

Text mining of the figure suggests these Homo sapiens genes: NOX1, TRAF6, RAC1, NFATC1, ACP5, MMP9, ATP6V0D2
